Organism: Pseudomonas aeruginosa PAO1
Location: Cytoplasmic
General function: pteridine-containing compound biosynthetic process, molybdopterin cofactor metabolic process, cofactor biosynthetic process, Mo-molybdopterin cofactor biosynthetic process

Protein: molybdopterin biosynthetic protein B1 molybdenum cofactor biosynthetic protein B (moaB1, PA3915)